AKAP11 (A kinase (PRKA) anchor protein 11)
Signalling relations curated in SPIKE. Organism: Homo sapiens.

- Upstream: MYC inhibits (-) AKAP11 by transcription regulation. MYC putative target genes [Zeller 2006, PMID 17093053]
- Interacts with: SMYD2 (Y2H) [PMID 17145710, 17353931]